L-histidine degradation into L-glutamate in Yersinia pestis

Class: Amino-acid degradation

Sub-pathway: N-formimidoyl-L-glutamate from L-histidine
Step 1 of 3: Histidine ammonia-lyase, gene hutH (YPO4016), UniProt Q8ZA10, EC 4.3.1.3
  L-histidine = trans-urocanate + NH4(+) [RHEA:21232]
  Location: Cytoplasm
  Evidence for the pathway: by sequence model
Step 2 of 3: Urocanate hydratase, gene hutU (YPO4017), UniProt Q8ZA09, EC 4.2.1.49
  4-imidazolone-5-propanoate = trans-urocanate + H2O [RHEA:13101]
  Cofactors: NAD(+)
  Location: Cytoplasm
  Function: Catalyzes the conversion of urocanate to 4-imidazolone-5-propionate.
  Evidence for the pathway: by sequence model
Step 3 of 3: Imidazolonepropionase, gene hutI (YPO1972), UniProt Q9ZC74, EC 3.5.2.7
  4-imidazolone-5-propanoate + H2O = N-formimidoyl-L-glutamate [RHEA:23660]
  Cofactors: Zn(2+), Fe(3+)
  Location: Cytoplasm
  Function: Catalyzes the hydrolytic cleavage of the carbon-nitrogen bond in imidazolone-5-propanoate to yield N-formimidoyl-L-glutamate. It is the third step in the universal histidine degradation pathway.
  Evidence for the pathway: by sequence model
